A compound

Properties:
* Formula: C10H16O2
* Exact mass: 168.1150
* Mol weight: 168.23

Pathways:
* alpha-Linolenic acid metabolism (map00592)
* Biosynthesis of secondary metabolites (map01110)

Classification:
* Lipids > PR  Prenol lipids > PR01 Isoprenoids > PR0102 C10 isoprenoids (monoterpenes) > PR010206 Cyclopropane and cyclobutane monoterpenoids
* Phytochemical compounds > Terpenoids > Monoterpenoids (C10) > Others

The compound described above: Chrysanthemic acid
KEGG compound C09842
Also called: trans-Chrysanthemic acid; (1R,3R)-Chrysanthemic acid

Cross-references:
* CAS: 10453-89-1
* PubChem: 12029
* LIPIDMAPS: LMPR0102060001
* KNApSAcK: C00003031
* NIKKAJI: J10.459K
